polyamine-modulated factor 1-binding protein 1
KEGG ortholog K23223
Symbol: PMFBP1

Diseases
Spermatogenic failure (H01282)

Functional classification
KEGG Orthology (KO) > Brite Hierarchies > Protein families: signaling and cellular processes > Cilium and associated proteins
Cilium and associated proteins > Motile cilia and associated proteins > Sperm associated proteins

Genes in model organisms
Homo sapiens (human): PMFBP1
Mus musculus (house mouse): Pmfbp1
Rattus norvegicus (rat): Pmfbp1
Danio rerio (zebrafish): pmfbp1

References
Haidl G et al. Poor development of outer dense fibers as a major cause of tail abnormalities in the spermatozoa of asthenoteratozoospermic men. Hum Reprod 6:1431-8 (1991) PMID:1770140
